Curated chemical-gene interactions, Comparative Toxicogenomics Database
Organism: Canis lupus familiaris

The compound results in increased activity of protein:
- ADRB1 (PMID 10344530)
- PIK3CG (PMID 15958164)
- REN (PMID 8952593)

The compound results in increased expression of protein:
- NPPA (PMID 8952593)

The compound results in increased phosphorylation of protein:
- PRKCZ (PMID 15958164)

Interactions in context:
- [Propranolol binds to and results in decreased activity of ADRB2 protein] which results in decreased secretion of the compound (PMID 2884805)
- 2-(4-morpholinyl)-8-phenyl-4H-1-benzopyran-4-one inhibits the reaction [the compound results in increased activity of PIK3CG protein] (PMID 15958164)
- 2-(4-morpholinyl)-8-phenyl-4H-1-benzopyran-4-one inhibits the reaction [[the compound results in increased activity of PIK3CG protein] which results in increased chemical synthesis of phosphatidylinositol 3-phosphate] (PMID 15958164)
- [the compound results in increased activity of PIK3CG protein] which results in increased chemical synthesis of phosphatidylinositol 3-phosphate (PMID 15958164)
- POMC protein results in increased susceptibility to the compound (PMID 6279499)
- 2-(4-morpholinyl)-8-phenyl-4H-1-benzopyran-4-one inhibits the reaction [the compound results in increased phosphorylation of PRKCZ protein] (PMID 15958164)

Effects on cell and tissue processes:
- 2-(4-morpholinyl)-8-phenyl-4H-1-benzopyran-4-one inhibits the reaction [the compound results in increased activation of protein kinase B activity], in Mesenteric Veins, Muscle, Smooth, Vascular (PMID 15958164)
- the compound results in increased activation of protein kinase B activity, in Mesenteric Veins, Muscle, Smooth, Vascular (PMID 15958164)
- Wortmannin inhibits the reaction [the compound results in increased activation of protein kinase B activity], in Mesenteric Veins, Muscle, Smooth, Vascular (PMID 15958164)
- Nifedipine promotes the reaction [the compound results in increased cardiac muscle contraction], in Heart (PMID 3791353)
- the compound results in increased cardiac muscle contraction, in Heart (PMID 3791353)
- the compound results in increased lipid catabolic process, in Adipocytes, White (PMID 10344530)
- [the compound results in increased regulation of vascular associated smooth muscle cell membrane depolarization] which results in increased positive regulation of membrane depolarization, in Mesenteric Veins, Muscle, Smooth, Vascular (PMID 15958164)
- Wortmannin inhibits the reaction [[the compound results in increased regulation of vascular associated smooth muscle cell membrane depolarization] which results in increased positive regulation of membrane depolarization], in Mesenteric Veins, Muscle, Smooth, Vascular (PMID 15958164)
- Yohimbine inhibits the reaction [[the compound results in increased regulation of vascular associated smooth muscle cell membrane depolarization] which results in increased positive regulation of membrane depolarization], in Mesenteric Veins, Muscle, Smooth, Vascular (PMID 15958164)
- the compound results in increased positive regulation of vascular associated smooth muscle contraction, in Mesenteric Veins (PMID 15958164)
- Yohimbine inhibits the reaction [the compound results in increased positive regulation of vascular associated smooth muscle contraction], in Mesenteric Veins (PMID 15958164)
- Diazepam inhibits the reaction [the compound results in increased regulation of blood pressure], in Blood Vessels (PMID 3791353)
- Labetalol inhibits the reaction [the compound results in increased regulation of blood pressure], in Cardiovascular System (PMID 4404413)
- Nifedipine inhibits the reaction [the compound results in increased regulation of blood pressure], in Blood Vessels (PMID 3791353)
- [the compound co-treated with Phenoxybenzamine] results in increased regulation of blood pressure, in Blood Vessels (PMID 2900909)
- the compound results in increased regulation of blood pressure, in Cardiovascular System (PMID 1971191, 234805, 4404413)
- the compound results in increased regulation of blood pressure, in Blood Vessels (PMID 13216735, 1452937, 19050641)
- the compound results in increased regulation of blood pressure, in Arteries (PMID 18209675, 4825226)
- oxybutynin promotes the reaction [the compound results in increased regulation of blood pressure], in Blood Vessels (PMID 6510843)
- Verapamil inhibits the reaction [the compound results in increased regulation of blood pressure], in Blood Vessels (PMID 3791353)
- Diltiazem inhibits the reaction [the compound results in increased regulation of heart rate], in Heart (PMID 3791353)
- Magnesium Sulfate inhibits the reaction [the compound results in increased regulation of heart rate], in Heart (PMID 1823214)
- the compound affects regulation of heart rate, in Cardiovascular System (PMID 6104717)
- the compound results in increased regulation of heart rate, in Heart (PMID 1823214, 3791353)
- Verapamil inhibits the reaction [the compound results in increased regulation of heart rate], in Heart (PMID 3791353)
- the compound results in increased regulation of vascular associated smooth muscle cell membrane depolarization, in Mesenteric Veins, Muscle, Smooth, Vascular (PMID 15958164)
- Wortmannin inhibits the reaction [the compound results in increased regulation of vascular associated smooth muscle cell membrane depolarization], in Mesenteric Veins, Muscle, Smooth, Vascular (PMID 15958164)
- Yohimbine inhibits the reaction [the compound results in increased regulation of vascular associated smooth muscle cell membrane depolarization], in Mesenteric Veins, Muscle, Smooth, Vascular (PMID 15958164)
- Acetylcholine inhibits the reaction [the compound results in increased vasoconstriction], in Femoral Artery (PMID 3257364)
- alpha,beta-methyleneadenosine 5'-triphosphate inhibits the reaction [the compound results in increased vasoconstriction], in Splenic Artery (PMID 12823258)
- ASL 7022 inhibits the reaction [the compound results in increased vasoconstriction], in Hindlimb (PMID 2857783)
- bunazosin inhibits the reaction [the compound results in increased vasoconstriction], in Optic Nerve, Arteries (PMID 2888679)
- Cocaine promotes the reaction [the compound results in increased vasoconstriction], in Ear, Arteries (PMID 1798978)
- Cocaine promotes the reaction [the compound results in increased vasoconstriction], in Arteries (PMID 4170148)
- Cyproheptadine inhibits the reaction [the compound results in increased vasoconstriction], in Leg, Skin, Blood Vessels (PMID 6627607)
- Cyproheptadine inhibits the reaction [the compound results in increased vasoconstriction], in Leg, Muscle, Skeletal, Blood Vessels (PMID 6627607)
- diacetylmonoxime inhibits the reaction [the compound results in increased vasoconstriction], in Radial Artery (PMID 11789780)
- Diltiazem inhibits the reaction [the compound results in increased vasoconstriction], in Kidney, Blood Vessels (PMID 3051998)
- Diltiazem inhibits the reaction [the compound results in increased vasoconstriction], in Lung, Veins (PMID 2724676)
- Dobutamine inhibits the reaction [the compound results in increased vasoconstriction], in Coronary Vessels (PMID 1280736)
- Dobutamine inhibits the reaction [the compound results in increased vasoconstriction], in Femoral Artery (PMID 1280736)
- Epoprostenol inhibits the reaction [the compound results in increased vasoconstriction], in Femoral Artery (PMID 6382148)
- Epoprostenol inhibits the reaction [the compound results in increased vasoconstriction], in Coronary Vessels (PMID 6382148)
- Halothane inhibits the reaction [Acetylcholine inhibits the reaction [the compound results in increased vasoconstriction]], in Femoral Artery (PMID 3257364)
- Halothane inhibits the reaction [the compound results in increased vasoconstriction], in Carotid Arteries (PMID 3257364)
- Halothane promotes the reaction [the compound results in increased vasoconstriction], in Femoral Artery (PMID 3257364)
- Idazoxan inhibits the reaction [the compound results in increased vasoconstriction], in Coronary Vessels (PMID 2450258)
- Imipramine promotes the reaction [the compound results in increased vasoconstriction], in Spleen, Arteries (PMID 10361886)
- [Nadolol co-treated with Phentolamine] inhibits the reaction [the compound results in increased vasoconstriction], in Blood Vessels (PMID 6176798)
- Nitroprusside inhibits the reaction [the compound results in increased vasoconstriction], in Optic Nerve, Arteries (PMID 2888679)
- the compound inhibits the reaction [Reserpine inhibits the reaction [Tyramine results in increased vasoconstriction]], in Splenic Artery (PMID 12823258)
- the compound results in increased vasoconstriction, in Leg, Skin, Blood Vessels (PMID 6627607)
- the compound results in increased vasoconstriction, in Leg, Muscle, Skeletal, Blood Vessels (PMID 6627607)
- the compound results in increased vasoconstriction, in Subcutaneous Fat (PMID 961443)
- the compound results in increased vasoconstriction, in Muscle, Skeletal (PMID 961443)
- the compound results in increased vasoconstriction, in Mesenteric Arteries (PMID 1539857, 3463562, 3753099)
- the compound results in increased vasoconstriction, in Hindlimb (PMID 2857783)
- the compound results in increased vasoconstriction, in Carotid Arteries (PMID 1280736, 3257364)
- the compound results in increased vasoconstriction, in Coronary Vessels (PMID 1280736, 2450258, 6382148)
- the compound results in increased vasoconstriction, in Femoral Artery (PMID 1280736, 3257364, 6382148)
- the compound results in increased vasoconstriction, in Jugular Veins (PMID 1280736)
- the compound results in increased vasoconstriction, in Arteries (PMID 3440780, 4170148)
- the compound results in increased vasoconstriction, in Kidney, Blood Vessels (PMID 3051998)
- the compound results in increased vasoconstriction, in Radial Artery (PMID 11789780)
- the compound results in increased vasoconstriction, in Splenic Artery (PMID 12823258, 8925875)
- the compound results in increased vasoconstriction, in Ear, Arteries (PMID 1798978, 1807012, 2905902)
- the compound results in increased vasoconstriction, in Lung, Veins (PMID 2724676)
- the compound results in increased vasoconstriction, in Optic Nerve, Arteries (PMID 2888679)
- the compound results in increased vasoconstriction, in Spleen, Arteries (PMID 10361886)
- the compound results in increased vasoconstriction, in Stomach, Blood Vessels (PMID 242223)
- the compound results in increased vasoconstriction, in Blood Vessels (PMID 2900909, 6176798)
- the compound results in increased vasoconstriction, in Pulmonary Veins (PMID 2565395)
- the compound results in increased vasoconstriction, in Carotid Artery, External (PMID 8938651)
- Phenoxybenzamine inhibits the reaction [the compound results in increased vasoconstriction], in Radial Artery (PMID 11789780)
- Phentolamine inhibits the reaction [the compound results in increased vasoconstriction], in Leg, Skin, Blood Vessels (PMID 6627607)
- Phentolamine inhibits the reaction [the compound results in increased vasoconstriction], in Leg, Muscle, Skeletal, Blood Vessels (PMID 6627607)
- Phentolamine inhibits the reaction [the compound results in increased vasoconstriction], in Mesenteric Arteries (PMID 3463562, 3753099)
- Phentolamine inhibits the reaction [the compound results in increased vasoconstriction], in Ear, Arteries (PMID 9314030)
- [Prazosin co-treated with the compound] affects vasoconstriction, in Coronary Vessels, Arteries (PMID 2450235)
- Propranolol promotes the reaction [the compound results in increased vasoconstriction], in Subcutaneous Fat (PMID 961443)
- Yohimbine inhibits the reaction [the compound results in increased vasoconstriction], in Coronary Vessels (PMID 2450258)
- Cocaine inhibits the reaction [the compound results in increased vasodilation], in Hindlimb (PMID 4170148)
- [the compound co-treated with Prazosin] inhibits the reaction [Adenosine results in increased vasodilation], in Coronary Vessels (PMID 2841874)
- [the compound co-treated with Prazosin] promotes the reaction [Adenosine results in increased vasodilation], in Coronary Vessels (PMID 2841874)
- the compound results in increased vasodilation, in Hindlimb (PMID 4170148)
- the compound results in increased vasodilation, in Stomach, Blood Vessels (PMID 242223)
- Phenoxybenzamine inhibits the reaction [the compound results in increased vasodilation], in Hindlimb (PMID 4170148)
- Phenoxybenzamine inhibits the reaction [the compound results in increased vasodilation], in Stomach, Blood Vessels (PMID 242223)
- Propranolol inhibits the reaction [the compound results in increased vasodilation], in Stomach, Blood Vessels (PMID 242223)
- Reserpine inhibits the reaction [the compound results in increased vasodilation], in Hindlimb (PMID 4170148)

Compound: Norepinephrine (MeSH D009638)
